ALK1 pathway

Organism: Homo sapiens
Source: NCI-Nature Pathway Interaction Database alk1_2pathway

Steps (the source gives no order):

1. Complex assembly
Inputs: FKBP12/ALK1 (dimer) {inactive}
Location: integral to membrane
Where:
  FKBP12/ALK1 (dimer) {inactive} = complex of 2 ALK1 (ACVRL1), FKBP12 (FKBP1A)

2. Complex assembly
Inputs: FKBP12/ALK2 (dimer) {inactive}
Location: integral to membrane
Where:
  FKBP12/ALK2 (dimer) {inactive} = complex of 2 ALK2 (ACVR1), FKBP12 (FKBP1A)

Participating genes (3): ACVR1, ACVRL1, FKBP1A